A model depicting mechanism of apoptosis in RSV infected prostate cells
Anti-cancer oncolytic activity of respiratory syncytial virus. I Echchgadda, et al. Cancer Gene Ther. 2009 Dec;16(12):923-935. PMC2813688, Figure 9

A model depicting mechanism of apoptosis in RSV infected prostate cells. Model for the mechanism of apoptosis in RSV infected PC-3 prostate cancer cells – apoptosis occur in PC-3 cells due to high (↑) level of RSV infectivity and inhibition (↓) of NF-κB activity following RSV infection. NF-κB inhibition results in down-regulation (↓) of anti-apoptotic molecules and activation (↑) of pro-apoptotic proteins. The major mechanism (shown with solid arrows) comprises of activation of mitochondria-dependent intrinsic pathway: the pathway that is activated following induction (↑) of pro-apoptotic proteins [and suppression (↓) of anti-apoptotic proteins] leading to change in mitochondrial membrane potential and release of cytochrome-c which can activate caspase-9. Active caspase-9 then activates the “executioner” caspase, caspase-3 to induce apoptosis. The minor mechanism (shown with broken arrows) involves induction of death-domain-mediated extrinsic pathway; which is accomplished via the paracrine/autocrine action of TNF-α (upon binding to the TNF-α receptor/TNFR) produced from infected cells. Binding of TNF-α to its receptor (TNFR) results in activation of caspase-8; which in turn activates caspase-3 leading to apoptosis.

Candidate Homo sapiens genes, from OCR of the figure and alias matching: TNF, TNFRSF1A, NFKB1
